RPL23AP44 (Homo sapiens): relations recorded in Comparative Toxicogenomics Database

RPL23AP44 is affected by dioxygen [PMID 24236059].